MNXR119205: reaction in the MetaNetX namespace

Reaction: 4-[(2Z)-2-(methylimino)ethyl]phenol (MNXM147818) = 4-[(E)-2-(methylamino)ethenyl]phenol (MNXM147819)
Mass and charge balanced.
Compounds:
- 4-[(2Z)-2-(methylimino)ethyl]phenol (MNXM147818; metacycM:CPD-16177), C9H12NO, charge 1, SMILES C/[NH+]=C\CC1=CC=C(O)C=C1
- 4-[(E)-2-(methylamino)ethenyl]phenol (MNXM147819; metacycM:CPD-16176), C9H12NO, charge 1, SMILES C[NH2+]/C=C/C1=CC=C(O)C=C1

The same reaction in each source database:
- MetaCyc RXN-15193: 4-[(E)-2-(methylamino)ethenyl]phenol => 4-[(2Z)-2-(methylimino)ethyl]phenol
- ModelSEED rxn45529: 4-[(E)-2-(methylamino)ethenyl]phenol = 4-[(2Z)-2-(methylimino)ethyl]phenol
